Genome-scale metabolic model of Staphylococcus epidermidis ATCC 12228 (BioModels MODEL2012220002): sep00550
Organism: Staphylococcus epidermidis ATCC 12228
22 reactions and 16 genes.

reaction | equation | compartment | EC | gene rule | PMID
D-alanine-D-alanine ligase (reversible) | 2 D-Alanine + ATP → ADP + D-Alanyl-D-alanine + H+ + Phosphate | cytosol | 6.3.2.4 | NP_765236.1 | -
UDP-N-acetylmuramoyl-L-alanyl-D-glutamyl-meso-2,6-diaminopimeloyl-D-alanyl-D-alanine synthetase | D-Alanyl-D-alanine + ATP + UDP-N-acetylmuramoyl-L-alanyl-D-gamma-glutamyl-meso-2,6-diaminopimelate → ADP + H+ + Phosphate + UDP-N-acetylmuramoyl-L-alanyl-D-glutamyl-meso-2,6-diaminopimeloyl-D-alanyl-D-alanine | cytosol | 6.3.2.10 | NP_765235.1 | -
Phospho-N-acetylmuramoyl-pentapeptide-transferase (meso-2,6-diaminopimelate) | Undecaprenyl phosphate + UDP-N-acetylmuramoyl-L-alanyl-D-glutamyl-meso-2,6-diaminopimeloyl-D-alanyl-D-alanine → Undecaprenyl-diphospho-N-acetylmuramoyl-L-alanyl-D-glutamyl-meso-2,6-diaminopimeloyl-D-alanyl-D-alanine + UMP | cytosol | 2.7.8.13 | NP_764412.1 | -
UDP-N-acetylglucosamine-N-acetylmuramyl-(pentapeptide)pyrophosphoryl-undecaprenol N-acetylglucosamine transferase | UDP-N-acetyl-D-glucosamine + Undecaprenyl-diphospho-N-acetylmuramoyl-L-alanyl-D-glutamyl-meso-2,6-diaminopimeloyl-D-alanyl-D-alanine → H+ + Undecaprenyl-diphospho-N-acetylmuramoyl-(N-acetylglucosamine)-L-ala-D-glu-meso-2,6-diaminopimeloyl-D-ala-D-ala + UDP | cytosol | 2.4.1.227 | NP_764665.1 | -
Murein polymerizing transglycosylase | 2 Undecaprenyl-diphospho-N-acetylmuramoyl-(N-acetylglucosamine)-L-ala-D-glu-meso-2,6-diaminopimeloyl-D-ala-D-ala [cytosol] + 4 H+ [cytosol] → 2 Undecaprenyl diphosphate [cytosol] + Two linked disacharide pentapeptide murein units (uncrosslinked, middle of chain) [periplasm] | several | - | NP_764411.1 or NP_764962.1 | -
Murein crosslinking transpeptidase 1B:(A2pm->A2pm) (periplasm) | Two linked disacharide pentapeptide murein units (uncrosslinked, middle of chain) → D-Alanyl-D-alanine + Two disacharide linked murein units, pentapeptide corsslinked tripeptide (A2pm->A2pm) (middle of chain) | periplasm | - | NP_764793.1 or NP_764962.1 | -
Murein polymerizing transglycosylase | 2 Undecaprenyl-diphospho-N-acetylmuramoyl-(N-acetylglucosamine)-L-ala-D-glu-meso-2,6-diaminopimeloyl-D-ala-D-ala + 4 H+ → Two linked disacharide pentapeptide murein units (uncrosslinked, middle of chain) + 2 Undecaprenyl diphosphate | extracellular space | - | NP_764693.1 | -
Murein crosslinking transpeptidase 1A:(A2pm->D-ala) (periplasm) | Two linked disacharide pentapeptide murein units (uncrosslinked, middle of chain) → D-Alanine + Two disacharide linked murein units, pentapeptide crosslinked tetrapeptide (A2pm->D-ala) (middle of chain) | extracellular space | - | NP_764693.1 | -
Murein crosslinking transpeptidase 1B:(A2pm->A2pm) (periplasm) | Two linked disacharide pentapeptide murein units (uncrosslinked, middle of chain) → D-Alanyl-D-alanine + Two disacharide linked murein units, pentapeptide corsslinked tripeptide (A2pm->A2pm) (middle of chain) | extracellular space | - | NP_764693.1 | -
Murein polymerizing transglycosylase 2 (three linked units) | Two linked disacharide pentapeptide murein units (uncrosslinked, middle of chain) + Undecaprenyl-diphospho-N-acetylmuramoyl-(N-acetylglucosamine)-L-ala-D-glu-meso-2,6-diaminopimeloyl-D-ala-D-ala + 2 H+ → Three linked disacharide pentapeptide murein units (uncrosslinked, middle of chain) + Undecaprenyl diphosphate | extracellular space | - | NP_764693.1 | -
Murein crosslinking transpeptidase 1A:(A2pm->D-ala) (periplasm) | Three linked disacharide pentapeptide murein units (uncrosslinked, middle of chain) → 2 D-Alanine + Three disacharide linked murein units (pentapeptide crosslinked tetrapeptide (A2pm->D-ala) tetrapeptide corsslinked tetrapeptide (A2pm->D-ala)) (middle of chain) | extracellular space | - | NP_764693.1 | -
UDP-N-acetylglucosamine 1-carboxyvinyltransferase | Phosphoenolpyruvate + UDP-N-acetyl-D-glucosamine → Phosphate + UDP-N-acetyl-3-O-(1-carboxyvinyl)-D-glucosamine | cytosol | 2.5.1.7 | NP_765253.1 or NP_765277.1 | -
UDP-N-acetylenolpyruvoylglucosamine reductase | H+ + Nicotinamide adenine dinucleotide phosphate - reduced + UDP-N-acetyl-3-O-(1-carboxyvinyl)-D-glucosamine → Nicotinamide adenine dinucleotide phosphate + UDP-N-acetylmuramate | cytosol | 1.3.1.98 | NP_764075.1 | -
UDP-N-acetylmuramoyl-L-alanine synthetase | L-Alanine + ATP + UDP-N-acetylmuramate → ADP + H+ + Phosphate + UDP-N-acetylmuramoyl-L-alanine | cytosol | 6.3.2.8 | NP_764968.1 | -
UDP-N-acetylmuramoyl-L-alanyl-D-glutamate synthetase | ATP + D-Glutamate + UDP-N-acetylmuramoyl-L-alanine → ADP + H+ + Phosphate + UDP-N-acetylmuramoyl-L-alanyl-D-glutamate | cytosol | 6.3.2.9 | NP_764413.1 | -
UDP-N-acetylmuramoyl-L-alanyl-D-glutamyl-meso-2,6-diaminopimelate synthetase | Meso-2,6-Diaminoheptanedioate + ATP + UDP-N-acetylmuramoyl-L-alanyl-D-glutamate → ADP + H+ + Phosphate + UDP-N-acetylmuramoyl-L-alanyl-D-gamma-glutamyl-meso-2,6-diaminopimelate | cytosol | 6.3.2.13 | NP_764273.1 or NP_765132.1 | -
UDP-N-acetylmuramoyl-L-alanyl-D-glutamyl-L-lysine synthetase (gamma-glutamate) | ATP + L-Lysine + UDP-N-acetylmuramoyl-L-alanyl-D-glutamate → UDP-N-acetylmuramoyl-L-alanyl-gamma-D-glutamyl-L-lysine + ADP + H+ + Phosphate | cytosol | 6.3.2.7 | NP_764273.1 | -
Undecaprenyl-diphosphate synthase | Isopentenyl diphosphate + All trans Decaprenyl diphosphate + 3 H+ → Diphosphate + Undecaprenyl diphosphate | cytosol | - | NP_764491.1 | -
Phospho N acetylmuramoyl pentapeptide transferase alpha glutamate | UDP-N-acetylmuramoyl-L-alanyl-D-glutamyl-L-lysyl-D-alanyl-D-alanine + Undecaprenyl phosphate → Undecaprenyl-diphospho-N-acetylmuramoyl-L-alanyl-D-glutamyl-L-lysyl-D-alanyl-D-alanine + UMP | cytosol | 2.7.8.13 | NP_764412.1 | -
UDP N acetylglucosamine N acetylmuramyl pentapeptide pyrophosphoryl undecaprenol N acetylglucosamine transferase | UDP-N-acetyl-D-glucosamine + Undecaprenyl-diphospho-N-acetylmuramoyl-L-alanyl-D-glutamyl-L-lysyl-D-alanyl-D-alanine → Undecaprenyl-diphospho-N-acetylmuramoyl-(N-acetylglucosamine)-L-alanyl-D-glutamyl-L-lysyl-D-alanyl-D-alanine + H+ + UDP | cytosol | 2.4.1.227 | NP_764665.1 | -
Phospho-N-acetylmuramoyl-pentapeptide-transferase (gamma-glutamate) | UDP-N-acetylmuramoyl-L-alanyl-gamma-D-glutamyl-L-lysyl-D-alanyl-D-alanine + Undecaprenyl phosphate → UMP + Undecaprenyl-diphospho-N-acetylmuramoyl-L-alanyl-gamma-D-glutamyl-L-lysyl-D-alanyl-D-alanine | cytosol | 2.7.8.13 | NP_764412.1 | -
UDP-N-acetylglucosamine-N-acetylmuramyl-(pentapeptide)pyrophosphoryl-undecaprenol N-acetylglucosamine transferase | Undecaprenyl-diphospho-N-acetylmuramoyl-L-alanyl-gamma-D-glutamyl-L-lysyl-D-alanyl-D-alanine + UDP-N-acetyl-D-glucosamine → Undecaprenyl-diphospho-N-acetylmuramoyl-(N-acetylglucosamine)-L-alanyl-gamma-D-glutamyl-L-lysyl-D-alanyl-D-alanine + H+ + UDP | cytosol | 2.4.1.227 | NP_764665.1 | -